Reaction: Phosphatidylcholine(16:0/20:4(5Z,8Z,11Z,14Z)) (MNXM1093728) + 2 NADH (MNXM10) + 2 Ferricytochrome b5 (MNXM726596) + O2 (MNXM735438) = Phosphatidylcholine(16:0/20:5(5Z,8Z,11Z,14Z,17Z)) (MNXM1093729) + 2 Ferrocytochrome b5 (MNXM726614) + 2 NAD(+) (MNXM8) + 2 H2O (WATER)
Not balanced or not checked.
Compounds:
- Phosphatidylcholine(16:0/20:4(5Z,8Z,11Z,14Z)) (MNXM1093728; biggM:pc160204n6)
- NADH (MNXM10; chebi:57945), C21H27N7O14P2, charge -2, SMILES NC(=O)C1=CN([C@@H]2O[C@H](COP(=O)([O-])OP(=O)([O-])OC[C@H]3O[C@@H](N4C=NC5=C4N=CN=C5N)[C@H](O)[C@@H]3O)[C@@H](O)[C@H]2O)C=CC1
- Ferricytochrome b5 (MNXM726596; biggM:ficytb5)
- O2 (MNXM735438; chebi:15379), O2, charge 0, SMILES O=O
- Phosphatidylcholine(16:0/20:5(5Z,8Z,11Z,14Z,17Z)) (MNXM1093729; biggM:pc160205n3)
- Ferrocytochrome b5 (MNXM726614; biggM:focytb5)
- NAD(+) (MNXM8; chebi:57540), C21H26N7O14P2, charge -1, SMILES NC(=O)C1=CC=C[N+]([C@@H]2O[C@H](COP(=O)([O-])OP(=O)([O-])OC[C@H]3O[C@@H](N4C=NC5=C4N=CN=C5N)[C@H](O)[C@@H]3O)[C@@H](O)[C@H]2O)=C1
- H2O (WATER; mnx:WATER), H2O, charge 0, SMILES [H]O[H]

The same reaction in each source database:
- BiGG: 2 H2O H2O + 2 Nicotinamide adenine dinucleotide + 2 Ferrocytochrome b5 + Phosphatidylcholine(16:0/20:5(5Z,8Z,11Z,14Z,17Z)) = 2 Nicotinamide adenine dinucleotide - reduced + O2 O2 + 2 Ferricytochrome b5 + Phosphatidylcholine(16:0/20:4(5Z,8Z,11Z,14Z))

Names: Omega-3 desaturase (16:0/20:5(5Z,8Z,11Z,14Z,17Z))(PC sn-2)

Source identifiers: BiGG PCW3DS_PALM_EPA_sn2_c
MetaNetX MNXR160462
